Possible Homo sapiens genes, matched automatically to the figure's text: IGF1, IGF1R, PTEN

Caption: The aromatase inhibitor (AI) letrozole prevents the conversion of testosterone (TEST) into estrogen (ER) and hence there is no ERalpha mediated gene transcription. Letrozole alters the expression of the PI3K/PTEN/Akt/mTORC1 pathway. PI3K inhibitors will restore ERalpha mediated gene expression in Letrozole resistant cells and the cells revert to hormonal sensitivity. Likewise PI3K inhibitors will restore the sensitivity of 4HT-resistant cells to 4HT. Breast cells with mutations at PIK3CA may develop resistance to 4HT and PI3K inhibitors may restore sensitivity to 4HT.
Paper: Deregulation of the EGFR/PI3K/PTEN/Akt/mTORC1 pathway in breast cancer: possibilities for therapeutic intervention. Nicole M. Davis, et al. Oncotarget. 2014 Jul;5(13):4603-4650. PMC4148087, F4
Pathway figure: Deregulation of the EGFR/PI3K/PTEN/Akt/mTORC1 pathway in breast cancer: possibilities for therapeutic intervention
